Pathway figure: Flowchart showing different reactions in the glycolytic pathway
Paper: An overview of structure, function, and regulation of pyruvate kinases. Norbert Schormann, et al. Protein Sci. 2019 Oct;28(10):1771-1784. PMC6739817, F1

Caption: Flowchart showing different reactions in the glycolytic pathway. Reactions in the glycolytic pathway are shown with chemical structures of the substrates, products and cofactors including metal ions at each step. Enzymes responsible for catalyzing the irreversible regulatory steps are indicated in red. *GAP and **DHAP are abbreviations for glyceraldehyde 3‐phosphate and dihydroxyacetone phosphate, respectively. In some hyperthermophilic archaea, GAP is irreversibly oxidized to 3‐phosphoglycerate (3PG) by glyceraldehyde 3‐phosphate ferrodoxin oxidoreductase or nonphosphorylating GAP dehydrogenase. Nevertheless, in the last reaction in the modified glycolytic pathway of these organisms PyK catalyzes the conversion of PEP to PYR. PyKs of the Thermoproteales archaea are activated by 3PG
